acyl-CoA:1-acyl-sn-glycero-3-phosphoserine O-acyltransferase
KEGG reaction R09035

[Equation]
Acyl-CoA + 1-Acyl-sn-glycero-3-phosphoserine <=> CoA + Phosphatidylserine

[Compounds]
* CoA (C00010, C21H36N7O16P3S)
* Acyl-CoA (C00040, C22H35N7O17P3SR)
* Phosphatidylserine (C02737, C8H12NO10PR2)
* 1-Acyl-sn-glycero-3-phosphoserine (C18125, C7H13NO9PR)

[Substrate-product pairs]
* CoA / Acyl-CoA (RC00004)
* Phosphatidylserine / 1-Acyl-sn-glycero-3-phosphoserine (RC00037)

[Pathways]
* Glycerophospholipid metabolism (map00564)

[Enzymes]
* (EC 2.3.1.-)

[Orthologs]
* lysophospholipid acyltransferase (LPCAT4, AGPAT7, K13512): human LPCAT4
* lysophospholipid acyltransferase 5 (LPCAT3, MBOAT5, K13515): human LPCAT3
* lysophospholipid acyltransferase 1/2 (MBOAT1_2, K13517): human MBOAT2, MBOAT1
* lysophospholipid acyltransferase (LPT1, ALE1, K13519): budding yeast ALE1; Arabidopsis LPLAT1, LPLAT2
